Pathway figure: Two proposed retrosynthetic analysis pathways for MG 50-3-1 (3): Linear synthesis (pathway A, blue color) and convergent synthesis (pathway B, red color)
Paper: Convergent Synthesis of the Potent P2Y Receptor Antagonist MG 50-3-1 Based on a Regioselective Ullmann Coupling Reaction. Younis Baqi, et al. Molecules. 2012 Mar;17(3):2599-2615. PMC6268193, S1
